Hymecromone
Homo sapiens, Comparative Toxicogenomics Database, MeSH D006923

Hymecromone results in increased activity of protein:
- UGT1A1, UGT1A10, UGT1A3, UGT1A6, UGT1A7, UGT1A8, UGT1A9, UGT2B15, UGT2B17, UGT2B4, UGT2B7 (PMID 26875642)

Hymecromone affects the activity of protein:
- TP53 (PMID 35435491)

Hymecromone metabolite affects the activity of protein:
- TP53 (PMID 35435491)

Interactions in context:
- SULT1A1 protein results in increased sulfation of Hymecromone (PMID 11181495)
- belinostat inhibits the reaction [UGT1A1 protein results in increased glucuronidation of Hymecromone] (PMID 33290829)
- belinostat inhibits the reaction [[UGT1A1 protein results in increased glucuronidation of Hymecromone] which results in increased chemical synthesis of 4-methylumbelliferyl glucuronide] (PMID 33290829)
- Diclofenac inhibits the reaction [UGT1A1 protein results in increased glucuronidation of Hymecromone] (PMID 33290829)
- Diclofenac inhibits the reaction [[UGT1A1 protein results in increased glucuronidation of Hymecromone] which results in increased chemical synthesis of 4-methylumbelliferyl glucuronide] (PMID 33290829)
- Estradiol promotes the reaction [UGT1A1 protein results in increased glucuronidation of Hymecromone] (PMID 15378558)
- licochalcone A inhibits the reaction [Hymecromone results in increased activity of UGT1A1 protein] (PMID 26875642)
- osimertinib inhibits the reaction [UGT1A1 protein results in increased glucuronidation of Hymecromone] (PMID 34044055)
- pterostilbene inhibits the reaction [[UGT1A1 protein results in increased metabolism of Hymecromone] which results in increased chemical synthesis of 4-methylumbelliferyl glucuronide] (PMID 31812603)
- UGT1A1 protein results in increased glucuronidation of Hymecromone (PMID 15378558, 15593333, 15802387)
- [UGT1A1 protein results in increased glucuronidation of Hymecromone] which results in increased chemical synthesis of 4-methylumbelliferyl glucuronide (PMID 33290829)
- UGT1A1 protein results in increased metabolism of Hymecromone (PMID 31812603)
- [UGT1A1 protein results in increased metabolism of Hymecromone] which results in increased chemical synthesis of 4-methylumbelliferyl glucuronide (PMID 31812603)
- licochalcone A inhibits the reaction [Hymecromone results in increased activity of UGT1A10 protein] (PMID 26875642)
- UGT1A10 protein results in increased glucuronidation of Hymecromone (PMID 15802387, 22265884, 25393417)
- [UGT1A10 protein results in increased glucuronidation of Hymecromone] which results in increased chemical synthesis of 4-methylumbelliferyl glucuronide (PMID 33290829)
- Androsterone inhibits the reaction [UGT1A3 protein results in increased glucuronidation of Hymecromone] (PMID 33290829)
- Androsterone inhibits the reaction [[UGT1A3 protein results in increased glucuronidation of Hymecromone] which results in increased chemical synthesis of 4-methylumbelliferyl glucuronide] (PMID 33290829)
- belinostat inhibits the reaction [UGT1A3 protein results in increased glucuronidation of Hymecromone] (PMID 33290829)
- belinostat inhibits the reaction [[UGT1A3 protein results in increased glucuronidation of Hymecromone] which results in increased chemical synthesis of 4-methylumbelliferyl glucuronide] (PMID 33290829)
- licochalcone A inhibits the reaction [Hymecromone results in increased activity of UGT1A3 protein] (PMID 26875642)
- pterostilbene inhibits the reaction [[UGT1A3 protein results in increased metabolism of Hymecromone] which results in increased chemical synthesis of 4-methylumbelliferyl glucuronide] (PMID 31812603)
- UGT1A3 protein results in increased glucuronidation of Hymecromone (PMID 15802387, 33290829)
- [UGT1A3 protein results in increased glucuronidation of Hymecromone] which results in increased chemical synthesis of 4-methylumbelliferyl glucuronide (PMID 33290829)
- UGT1A3 protein results in increased metabolism of Hymecromone (PMID 31812603)
- [UGT1A3 protein results in increased metabolism of Hymecromone] which results in increased chemical synthesis of 4-methylumbelliferyl glucuronide (PMID 31812603)
- belinostat inhibits the reaction [UGT1A6 protein results in increased glucuronidation of Hymecromone] (PMID 33290829)
- belinostat inhibits the reaction [[UGT1A6 protein results in increased glucuronidation of Hymecromone] which results in increased chemical synthesis of 4-methylumbelliferyl glucuronide] (PMID 33290829)
- bisphenol A inhibits the reaction [UGT1A6 protein results in increased glucuronidation of Hymecromone] (PMID 18214896)
- Diclofenac inhibits the reaction [UGT1A6 protein results in increased glucuronidation of Hymecromone] (PMID 33290829)
- Diclofenac inhibits the reaction [[UGT1A6 protein results in increased glucuronidation of Hymecromone] which results in increased chemical synthesis of 4-methylumbelliferyl glucuronide] (PMID 33290829)
- licochalcone A inhibits the reaction [Hymecromone results in increased activity of UGT1A6 protein] (PMID 26875642)
- pterostilbene inhibits the reaction [[UGT1A6 protein results in increased metabolism of Hymecromone] which results in increased chemical synthesis of 4-methylumbelliferyl glucuronide] (PMID 31812603)
- UGT1A6 protein results in increased glucuronidation of Hymecromone (PMID 15802387, 18214896, 25393417)
- [UGT1A6 protein results in increased glucuronidation of Hymecromone] which results in increased chemical synthesis of 4-methylumbelliferyl glucuronide (PMID 33290829)
- UGT1A6 protein results in increased metabolism of Hymecromone (PMID 31812603)
- [UGT1A6 protein results in increased metabolism of Hymecromone] which results in increased chemical synthesis of 4-methylumbelliferyl glucuronide (PMID 31812603)
- belinostat inhibits the reaction [UGT1A7 protein results in increased glucuronidation of Hymecromone] (PMID 33290829)
- belinostat inhibits the reaction [[UGT1A7 protein results in increased glucuronidation of Hymecromone] which results in increased chemical synthesis of 4-methylumbelliferyl glucuronide] (PMID 33290829)
- Diclofenac inhibits the reaction [UGT1A7 protein results in increased glucuronidation of Hymecromone] (PMID 33290829)
- Diclofenac inhibits the reaction [[UGT1A7 protein results in increased glucuronidation of Hymecromone] which results in increased chemical synthesis of 4-methylumbelliferyl glucuronide] (PMID 33290829)
- licochalcone A inhibits the reaction [Hymecromone results in increased activity of UGT1A7 protein] (PMID 26875642)
- UGT1A7 protein results in increased glucuronidation of Hymecromone (PMID 15802387, 25393417, 33290829)
- [UGT1A7 protein results in increased glucuronidation of Hymecromone] which results in increased chemical synthesis of 4-methylumbelliferyl glucuronide (PMID 33290829)
- Warfarin affects the reaction [UGT1A7 protein results in increased glucuronidation of Hymecromone] (PMID 25393417)
- [Warfarin binds to and affects the activity of UGT1A7 protein] which affects the glucuronidation of Hymecromone (PMID 25393417)
- belinostat inhibits the reaction [UGT1A8 protein results in increased glucuronidation of Hymecromone] (PMID 33290829)
- belinostat inhibits the reaction [[UGT1A8 protein results in increased glucuronidation of Hymecromone] which results in increased chemical synthesis of 4-methylumbelliferyl glucuronide] (PMID 33290829)
- licochalcone A inhibits the reaction [Hymecromone results in increased activity of UGT1A8 protein] (PMID 26875642)
- Phenylbutazone inhibits the reaction [UGT1A8 protein results in increased glucuronidation of Hymecromone] (PMID 33290829)
- Phenylbutazone inhibits the reaction [[UGT1A8 protein results in increased glucuronidation of Hymecromone] which results in increased chemical synthesis of 4-methylumbelliferyl glucuronide] (PMID 33290829)
- Propofol promotes the reaction [UGT1A8 protein results in increased glucuronidation of Hymecromone] (PMID 15378558)
- pterostilbene inhibits the reaction [[UGT1A8 protein results in increased metabolism of Hymecromone] which results in increased chemical synthesis of 4-methylumbelliferyl glucuronide] (PMID 31812603)
- UGT1A8 protein results in increased glucuronidation of Hymecromone (PMID 15378558, 15802387, 33290829)
- [UGT1A8 protein results in increased glucuronidation of Hymecromone] which results in increased chemical synthesis of 4-methylumbelliferyl glucuronide (PMID 33290829)
- UGT1A8 protein results in increased metabolism of Hymecromone (PMID 31812603)
- [UGT1A8 protein results in increased metabolism of Hymecromone] which results in increased chemical synthesis of 4-methylumbelliferyl glucuronide (PMID 31812603)
- Diclofenac inhibits the reaction [UGT1A9 protein results in increased glucuronidation of Hymecromone] (PMID 33290829)
- Diclofenac inhibits the reaction [[UGT1A9 protein results in increased glucuronidation of Hymecromone] which results in increased chemical synthesis of 4-methylumbelliferyl glucuronide] (PMID 33290829)
- licochalcone A inhibits the reaction [Hymecromone results in increased activity of UGT1A9 protein] (PMID 26875642)
- pterostilbene inhibits the reaction [[UGT1A9 protein results in increased metabolism of Hymecromone] which results in increased chemical synthesis of 4-methylumbelliferyl glucuronide] (PMID 31812603)
- UGT1A9 protein results in increased glucuronidation of Hymecromone (PMID 15378558, 15802387, 33290829)
- [UGT1A9 protein results in increased glucuronidation of Hymecromone] which results in increased chemical synthesis of 4-methylumbelliferyl glucuronide (PMID 33290829)
- UGT1A9 protein results in increased metabolism of Hymecromone (PMID 31812603)
- [UGT1A9 protein results in increased metabolism of Hymecromone] which results in increased chemical synthesis of 4-methylumbelliferyl glucuronide (PMID 31812603)
- UGT2A1 protein results in increased glucuronidation of Hymecromone (PMID 21164388)
- UGT2B11 protein results in increased glucuronidation of Hymecromone (PMID 8333863)
- Androsterone inhibits the reaction [UGT2B15 protein results in increased glucuronidation of Hymecromone] (PMID 33290829)
- Androsterone inhibits the reaction [[UGT2B15 protein results in increased glucuronidation of Hymecromone] which results in increased chemical synthesis of 4-methylumbelliferyl glucuronide] (PMID 33290829)
- licochalcone A inhibits the reaction [Hymecromone results in increased activity of UGT2B15 protein] (PMID 26875642)
- pterostilbene inhibits the reaction [[UGT2B15 protein results in increased metabolism of Hymecromone] which results in increased chemical synthesis of 4-methylumbelliferyl glucuronide] (PMID 31812603)
- UGT2B15 protein results in increased glucuronidation of Hymecromone (PMID 33290829)
- [UGT2B15 protein results in increased glucuronidation of Hymecromone] which results in increased chemical synthesis of 4-methylumbelliferyl glucuronide (PMID 33290829)
- UGT2B15 protein results in increased metabolism of Hymecromone (PMID 31812603, 7835232)
- [UGT2B15 protein results in increased metabolism of Hymecromone] which results in increased chemical synthesis of 4-methylumbelliferyl glucuronide (PMID 31812603)
- UGT2B15 protein SNP results in increased metabolism of Hymecromone (PMID 12386133)
- licochalcone A inhibits the reaction [Hymecromone results in increased activity of UGT2B17 protein] (PMID 26875642)
- UGT2B17 protein results in increased glucuronidation of Hymecromone (PMID 33290829)
- [UGT2B17 protein results in increased glucuronidation of Hymecromone] which results in increased chemical synthesis of 4-methylumbelliferyl glucuronide (PMID 33290829)
- UGT2B17 protein results in increased metabolism of Hymecromone (PMID 8798464)
- belinostat inhibits the reaction [UGT2B4 protein results in increased glucuronidation of Hymecromone] (PMID 33290829)
- belinostat inhibits the reaction [[UGT2B4 protein results in increased glucuronidation of Hymecromone] which results in increased chemical synthesis of 4-methylumbelliferyl glucuronide] (PMID 33290829)
- licochalcone A inhibits the reaction [Hymecromone results in increased activity of UGT2B4 protein] (PMID 26875642)
- pterostilbene inhibits the reaction [[UGT2B4 protein results in increased metabolism of Hymecromone] which results in increased chemical synthesis of 4-methylumbelliferyl glucuronide] (PMID 31812603)
- UGT2B4 protein results in increased glucuronidation of Hymecromone (PMID 33290829)
- [UGT2B4 protein results in increased glucuronidation of Hymecromone] which results in increased chemical synthesis of 4-methylumbelliferyl glucuronide (PMID 33290829)
- UGT2B4 protein results in increased metabolism of Hymecromone (PMID 31812603)
- [UGT2B4 protein results in increased metabolism of Hymecromone] which results in increased chemical synthesis of 4-methylumbelliferyl glucuronide (PMID 31812603)
- Androsterone inhibits the reaction [UGT2B7 protein results in increased glucuronidation of Hymecromone] (PMID 33290829)
- Androsterone inhibits the reaction [[UGT2B7 protein results in increased glucuronidation of Hymecromone] which results in increased chemical synthesis of 4-methylumbelliferyl glucuronide] (PMID 33290829)
- belinostat inhibits the reaction [UGT2B7 protein results in increased glucuronidation of Hymecromone] (PMID 33290829)
- belinostat inhibits the reaction [[UGT2B7 protein results in increased glucuronidation of Hymecromone] which results in increased chemical synthesis of 4-methylumbelliferyl glucuronide] (PMID 33290829)
- licochalcone A inhibits the reaction [Hymecromone results in increased activity of UGT2B7 protein] (PMID 26875642)
- pterostilbene inhibits the reaction [[UGT2B7 protein results in increased metabolism of Hymecromone] which results in increased chemical synthesis of 4-methylumbelliferyl glucuronide] (PMID 31812603)
- UGT2B7 protein results in increased glucuronidation of Hymecromone (PMID 33290829)
- [UGT2B7 protein results in increased glucuronidation of Hymecromone] which results in increased chemical synthesis of 4-methylumbelliferyl glucuronide (PMID 33290829)
- UGT2B7 protein results in increased metabolism of Hymecromone (PMID 31812603)
- [UGT2B7 protein results in increased metabolism of Hymecromone] which results in increased chemical synthesis of 4-methylumbelliferyl glucuronide (PMID 31812603)

Effects on cell and tissue processes:
- [aristolochic acid I affects cellular metabolic process] which results in increased abundance of Hymecromone, in Kidney, Cell Line (PMID 33212167)
